MNXR155945: DMpail345ppf180181

Reaction: Phosphatidylinositol 3,4,5-trisphosphate(plasmodium,C18:0,C18:1) [side 1] = Phosphatidylinositol 3,4,5-trisphosphate(plasmodium,C18:0,C18:1) [side 2]
Mass and charge balanced. Transport between compartments.
Compounds:
- Phosphatidylinositol 3,4,5-trisphosphate(plasmodium,C18:0,C18:1) (MNXM1093625; biggM:pail345p_pf_18_0_18_1)

The same reaction in each source database:
- BiGG DM_pail345p_pf_18_0_18_1_c (DMpail345ppf180181): Phosphatidylinositol 3,4,5-trisphosphate(plasmodium,C18:0,C18:1) [model boundary] = Phosphatidylinositol 3,4,5-trisphosphate(plasmodium,C18:0,C18:1) [cytosol]
